Organism: Staphylothermus marinus (strain ATCC 43588 / DSM 3639 / JCM 9404 / F1)

Sub-pathway: L-seryl-tRNA(Sec) from L-serine and tRNA(Sec)
Step 1 of 1: Serine--tRNA ligase, gene serS (Smar_1354), UniProt A3DP85, EC 6.1.1.11
  tRNA(Ser) + L-serine + ATP = L-seryl-tRNA(Ser) + AMP + diphosphate + H(+) [RHEA:12292]
  tRNA(Sec) + L-serine + ATP = L-seryl-tRNA(Sec) + AMP + diphosphate + H(+) [RHEA:42580]
  Location: Cytoplasm
  Function: Catalyzes the attachment of serine to tRNA(Ser). Is also able to aminoacylate tRNA(Sec) with serine, to form the misacylated tRNA L-seryl-tRNA(Sec), which will be further converted into selenocysteinyl-tRNA(Sec).
  Evidence for the pathway: by sequence model

Pathway: selenocysteinyl-tRNA(Sec) biosynthesis (aminoacyl-trna biosynthesis) in Staphylothermus marinus (strain ATCC 43588 / DSM 3639 / JCM 9404 / F1).
